Mir154 (MGI:MGI:2676839)
Organism: Mus musculus
Type: Gene Ontology causal activity model

Annotated activities:
- Mir154 acts causally upstream of or within regulation of miRNA-mediated gene silencing [PMID 25959411]
- Mir154 acts causally upstream of or within cellular response to mechanical stimulus [PMID 25959411]
- Mir154 acts causally upstream of or within cellular response to ethanol [PMID 19091803]
- Mir154 acts causally upstream of or within negative regulation of non-canonical Wnt signaling pathway [PMID 25959411]
- Mir154 acts causally upstream of or within cellular response to phenylalanine [PMID 26822703]
- Mir154 acts causally upstream of or within negative regulation of mesenchymal stem cell differentiation [PMID 25959411]
- Mir154 acts causally upstream of or within negative regulation of gene expression [PMID 25959411]